Reaction: 2 dilauroyl phosphatidylglycerol (MNXM1771) = 2 H(+) (MNXM1) + Cardiolipin (tetradodecanoyl, n-C12:0) (MNXM5078) + glycerol (MNXM89612)
Mass and charge balanced.

The same reaction in each source database:
- BiGG: Glycerol + Cardiolipin (tetradodecanoyl, n-C12:0) = 2 Phosphatidylglycerol (didodecanoyl, n-C12:0)
- BiGG: Cardiolipin (tetradodecanoyl, n-C12:0) + Glycerol = 2 Phosphatidylglycerol (didodecanoyl, n-C12:0)

Names: Cardiolipin synthase (n-C12:0); Cardiolipin synthase (periplasmic, n-C12:0)

Source identifiers: BiGG CLPNS120, BiGG CLPNS120pp
MetaNetX MNXR96781
